YNCG0042C (SGD:S000006772)
GO-CAM causal activity model. Organism: Saccharomyces cerevisiae S288C.

Annotated activities:
- YNCG0042C acts in translational elongation [PMID 9023104]
- YNCG0042C has triplet codon-amino acid adaptor activity [PMID 9023104]
Other statements:
- YNCG0042C (located in cytosol) [PMID 9023104]